nr1h4 (ZFIN:ZDB-GENE-040718-313)
Organism: Danio rerio
Type: Gene Ontology causal activity model

Annotated activities:
- nr1h4 has bile acid binding [PMID 18362391]
- nr1h4 acts causally upstream of or within regulation of DNA-templated transcription [PMID 18362391]
- nr1h4 has nuclear receptor activity [PMID 18362391]